YGR017W (SGD:S000003249)
Organism: Saccharomyces cerevisiae S288C
Type: Gene Ontology causal activity model

Annotated activities:
- YGR017W has no recorded biological process [GO_REF:0000015]
- YGR017W has no recorded molecular function [GO_REF:0000015]
Other statements:
- YGR017W (located in cytoplasm) [PMID 14562095]
- YGR017W (located in nucleus) [PMID 14562095]